Category: Nucleus envelope
Organism: Homo sapiens
Source: UniProt location, location

Members (81):
AAAS, ABCF1, AGPAT3, AGPAT5, AHCTF1, ALOX5, ANXA11, ATR, ATRAID, BANF1, BICD2, BNIP3L, CETN2, CETN3, CHMP2A, CHMP4B, CHMP7, CUSTOS, DCTN1, DES, DNASE1, EBP, FAM169A, FXR1, GHDC, IRAG2, IST1, KASH5, KPNB1, LEMD2, LMNA, LRRC59, MAD1L1, MCM3AP, MLIP, MTA1, MTMR8, NAPEPLD, NELL1, NEMP1, NSMF, NUCB2, NUP62, NUP93, NXF1, OIT3, OSBPL6, OTULINL, PGRMC2, PLA2G4A
PLAAT3, PLPP6, PLPP7, RAE1, RAN, RANBP2, RANGAP1, RBM15, RBM15B, RNF180, RNF43, ROGDI, S100A6, SIGMAR1, SMPD4, SPAG4, SUN2, SUN3, SYNE1, SYNE3, TMEM170A, TMEM209, TMEM33, TNMD, TNPO3, TOR1AIP1, TPR, TRPC7, UBXN4, VRK2, ZC3HC1